Zfp385a: innate immunity interactions
Curated in InnateDB. Organism: Mus musculus.

- Tal1 interacts with Zfp385a (physical association; Zfp385a dna). chromatin immunoprecipitation assay, hematopoietic progenitor cell, hematopoietic cell line, PMID 19346495